Overall workflow and summary of results in each step
Discovering novel SNPs that are correlated with patient outcome in a Singaporean cancer patient cohort treated with gemcitabine-based chemotherapy. Vachiranee Limviphuvadh, et al. BMC Cancer. 2018;18:555. PMC5948914, F1

Overall workflow and summary of results in each step. The pyrimidine metabolism (KEGG PATHWAY: hsa00240, 100 genes) has been chosen as a starting point and then using comprehensive PPI to extend the pathway to add more proteins that could be potentially related to the pathway in which 69 new proteins can be added. We also added 9 membrane transporters that have been known to be associated with the gemcitabine pharmacologic pathway. 5046 nsSNPs are found to be linked to the 178 genes (100 together with the new 69 and the 9 transporters’ genes). 77 of them are found to be common in Singaporean population. After that, five criteria have been used to prioritize the common SNPs. We did detailed SNP analysis for 15 common nsSNPs that passed at least 3 out of 5 criteria and some borderline SNPs. Finally, after thorough literature review, we selected six SNPs to be genotyped in the NSCLC Singaporean patient cohort. PPI: Protein-protein interaction, SGVP: Singaporean Genome Variation Project
